Ortholog: interleukin 27 subunit alpha
KEGG ortholog K22629
Symbol: IL27, IL27A

[Pathways]
* Cytokine-cytokine receptor interaction (map04060)
* JAK-STAT signaling pathway (map04630)
* Th17 cell differentiation (map04659)

[Functional classification]
* KEGG Orthology (KO) > Brite Hierarchies > Protein families: signaling and cellular processes > Cytokines and neuropeptides
* Cytokines and neuropeptides > Cytokines > Interleukins

[Genes in model organisms]
* Homo sapiens (human): IL27
* Mus musculus (house mouse): Il27
* Rattus norvegicus (rat): Il27
* Danio rerio (zebrafish): 567472

[Cross-references]
* GO: 0045523

[References]
* Pflanz S et al. IL-27, a heterodimeric cytokine composed of EBI3 and p28 protein, induces proliferation of naive CD4+ T cells. Immunity 16:779-90 (2002) doi:10.1016/S1074-7613(02)00324-2
